# Cleavage stimulation factor complex, CSTF2T variant
Organism: Homo sapiens
Complex Portal accession: CPX-2703
Assembly: Heterohexamer

Binds a G/U-rich region downstream from the cleavage site on pre-mRNAs and provides specificity for poly(A) site selection as part of the pre-mRNA 3' end processing machinery. Required to activate the CPSF complex (CPX-2698).CSTF2T is expressed in testis and brain and is required for spermatogenesis.

Properties: CSTF3 increases the affinity of the CSTF2T RNA recognition motif (RRM) for RNA by dimerizing, thus incorporating two RNA binding motifs in a single complex in close spatial proximity. However, without CSTF1, the CSTF3/CSTF2T subcomplex binds to downstream sequence elements less favorably due to the highly flexible linker region between the HAT domain and CSTF2T hinge binding site on CSTF3, which results in the random movement of the two RRMs of CSTF2T. The dimerized CSTF1 acts as a clamp to restrict the flexibility of the linker region limiting the movement of the two RRMs and allowing more efficient binding to G/U- and U-rich motifs.

Gene Ontology: mRNA binding (GO:0003729); mRNA cleavage stimulating factor complex (GO:0005848); regulation of mRNA 3'-end processing (GO:0031440)

Components:
CSTF1 (Cleavage stimulation factor subunit 1, UniProt Q05048), 2 copies
CSTF3 (Cleavage stimulation factor subunit 3, UniProt Q12996), 2 copies
CSTF2T (Cleavage stimulation factor subunit 2 tau variant, UniProt Q9H0L4), 2 copies

Reactome: R-HSA-72006
PDB structures: 6b3x
Evidence: biological system reconstruction evidence based on paralogy evidence used in manual assertion (ECO:0005546)
References: PMID 10669729, PMID 29186539, PMID 35177536, PMID 24957598